Platelet_morphogenesis
Type: phenotype
Organism: Homo sapiens
Identifier: SIGNOR-PH135

Curated causal relations that act on it:
F-actin_assembly (phenotype) up-regulates Platelet_morphogenesis (phenotype) (indirect).
  Evidence (PMID 27871158; Homo sapiens, blood platelet): Each step in platelet shape change involves the participation of a variety of actin filament-related proteins that are highly concentrated in platelets (Fig. 1). In resting human platelets, the actin filaments from the core to the membrane skeleton are tightly bound to the plasma membrane by GP1b/IX-filamin A complexes

NBEAL2 (Neurobeachin-like protein 2) up-regulates Platelet_morphogenesis (phenotype) (indirect).
  Evidence (PMID 28082341; Homo sapiens, blood platelet): We compared platelet size and number of α-granules for two NBEAL2 and two GATA1-deficient patients and found reduced numbers of α-granules for all, with the defect being more pronounced for NBEAL2 deficiency.